trimethyltin
Rattus norvegicus, Comparative Toxicogenomics Database, MeSH C046488

Trimethyltin results in decreased expression of mRNA:
- Cyp11a1, Hsd17b3, Nr5a1, Star (PMID 32898603)

Trimethyltin results in decreased expression of protein:
- Nr5a1, Star (PMID 32898603)

Trimethyltin results in decreased degradation of protein modified form:
- Map1lc3b (PMID 26459185)

Trimethyltin results in increased secretion of protein:
- Nefl (PMID 34677616)

Trimethyltin results in decreased degradation of protein:
- Sqstm1 (PMID 26459185)

Interactions in context:
- [trimethyltin chloride results in increased abundance of trimethyltin] which results in decreased expression of ARG1 mRNA (PMID 30993381)
- [trimethyltin chloride results in increased abundance of trimethyltin] which results in increased expression of CD86 mRNA (PMID 30993381)
- [trimethyltin chloride results in increased abundance of trimethyltin] which results in increased expression of CXCL1 mRNA (PMID 30993381)
- trimethyltin results in decreased expression of and results in decreased activity of CYP11A1 protein (PMID 32898603)
- Cortisone promotes the reaction [[trimethyltin chloride results in increased abundance of trimethyltin] which results in increased expression of HSD11B1 mRNA] (PMID 30993381)
- INS protein affects the reaction [[trimethyltin chloride results in increased abundance of trimethyltin] which results in increased expression of HSD11B1 mRNA] (PMID 30993381)
- [trimethyltin chloride results in increased abundance of trimethyltin] which results in increased expression of HSD11B1 mRNA (PMID 30993381)
- trimethyltin results in decreased expression of and results in decreased activity of HSD17B3 protein (PMID 32898603)
- [trimethyltin chloride results in increased abundance of trimethyltin] which results in increased expression of IL6 mRNA (PMID 30993381)
- [trimethyltin chloride results in increased abundance of trimethyltin] promotes the reaction [INS protein affects the expression of NEFH mRNA] (PMID 30993381)
- [trimethyltin chloride results in increased abundance of trimethyltin] which results in increased expression of ITGAM mRNA (PMID 30993381)
- [trimethyltin chloride results in increased abundance of trimethyltin] which results in increased expression of MRC1 mRNA (PMID 30993381)
- [trimethyltin chloride results in increased abundance of trimethyltin] which results in increased expression of TNF mRNA (PMID 30993381)

Effects on cell and tissue processes:
- trimethyltin affects androgen metabolic process, in Leydig Cells (PMID 32898603)
- [trimethyltin affects androgen metabolic process] which results in decreased secretion of Dihydrotestosterone metabolite, in Leydig Cells (PMID 32898603)
- [trimethyltin affects androgen metabolic process] which results in decreased secretion of Testosterone, in Leydig Cells (PMID 32898603)
- trimethyltin inhibits the reaction [[22-hydroxycholesterol affects androgen metabolic process] which results in increased secretion of Dihydrotestosterone metabolite], in Leydig Cells (PMID 32898603)
- trimethyltin inhibits the reaction [[22-hydroxycholesterol affects androgen metabolic process] which results in increased secretion of Testosterone], in Leydig Cells (PMID 32898603)
- trimethyltin inhibits the reaction [[8-Bromo Cyclic Adenosine Monophosphate affects androgen metabolic process] which results in increased secretion of Dihydrotestosterone metabolite], in Leydig Cells (PMID 32898603)
- trimethyltin inhibits the reaction [[8-Bromo Cyclic Adenosine Monophosphate affects androgen metabolic process] which results in increased secretion of Testosterone], in Leydig Cells (PMID 32898603)
- trimethyltin inhibits the reaction [[Androstenedione affects androgen metabolic process] which results in increased secretion of Dihydrotestosterone metabolite], in Leydig Cells (PMID 32898603)
- trimethyltin inhibits the reaction [[Androstenedione affects androgen metabolic process] which results in increased secretion of Testosterone], in Leydig Cells (PMID 32898603)
- trimethyltin inhibits the reaction [[LHB protein affects androgen metabolic process] which results in increased secretion of Dihydrotestosterone metabolite], in Leydig Cells (PMID 32898603)
- trimethyltin inhibits the reaction [[LHB protein affects androgen metabolic process] which results in increased secretion of Testosterone], in Leydig Cells (PMID 32898603)
- 7-nitroindazole inhibits the reaction [trimethyltin results in increased cell death], in Cerebellum, Neurons, Cells, Cultured (PMID 11835622)
- Glutathione inhibits the reaction [trimethyltin results in increased cell death], in Cerebellum, Neurons, Cells, Cultured (PMID 11835622)
- trimethyltin results in increased cell death, in Cerebellum, Neurons, Cells, Cultured (PMID 11835622)
- indirubin-3'-monoxime inhibits the reaction [trimethyltin results in increased positive regulation of apoptotic DNA fragmentation], in Cerebral Cortex, Astrocytes, Cells, Cultured (PMID 26459185)
- Lithium Chloride inhibits the reaction [trimethyltin results in increased positive regulation of apoptotic DNA fragmentation], in Cerebral Cortex, Astrocytes, Cells, Cultured (PMID 26459185)
- trimethyltin results in increased positive regulation of apoptotic DNA fragmentation, in Cerebral Cortex, Astrocytes, Cells, Cultured (PMID 26459185)
- trimethyltin results in increased positive regulation of autophagosome assembly, in Cerebral Cortex, Astrocytes, Cells, Cultured (PMID 26459185)
- trimethyltin results in decreased positive regulation of autophagosome maturation, in Cerebral Cortex, Astrocytes, Cells, Cultured (PMID 26459185)
- trimethyltin promotes the reaction [3-methyladenine results in increased positive regulation of cell death], in Cerebral Cortex, Astrocytes, Cells, Cultured (PMID 26459185)
- trimethyltin results in increased positive regulation of neuron death, in Brain, Neurons (PMID 34677616)
- trimethyltin results in increased response to oxidative stress, in Cerebellum, Neurons, Cells, Cultured (PMID 11835622)
- trimethyltin affects vesicle localization, in Cerebral Cortex, Astrocytes, Cells, Cultured (PMID 26459185)
